7 reactions in ModelSEED biochemistry, ordered through shared intermediates.

1. H2O + PPi => 2 Phosphate + H+
  diphosphate phosphohydrolase, rxn00001; EC 3.6.1.1; dG'0 -3.5 +/- 0.9 kcal/mol (openTECR)
2. PPi + AMP <=> PRPP + Adenine
  AMP:diphosphate phospho-D-ribosyltransferase, rxn00139; EC 2.4.2.7, 2.4.2.8; dG'0 3.4 +/- 0.7 kcal/mol (openTECR)
3. ATP + Ribose 1,5-bisphosphate <=> ADP + PRPP
  ATP:ribose-1,5-bisphosphate phosphotransferase, rxn04651; EC 2.7.4.23; dG'0 3.7 +/- 0.7 kcal/mol (eQuilibrator)
4. ATP + H+ + Glyphosate => Adenine + alpha-D-ribose-1-[N-(phosphonomethyl)glycine] 5-triphosphate
  unnamed reaction, rxn44750
5. H2O + alpha-D-ribose-1-[N-(phosphonomethyl)glycine] 5-triphosphate => PPi + H+ + alpha-D-ribose-1-[N-(phosphonomethyl)glycine] 5-phosphate
  unnamed reaction, rxn42943; dG'0 -9.5 +/- 1.6 kcal/mol (dGPredictor)
6. S-Adenosyl-L-methionine + Donor-H2 + alpha-D-ribose-1-[N-(phosphonomethyl)glycine] 5-phosphate <=> L-Methionine + Sarcosine + 5'-Deoxyadenosine + Acceptor + 5-phospho-alpha-D-ribosyl 1,2-cyclic phosphate
  unnamed reaction, rxn40853; EC 4.7.1.1
7. H2O + 5-phospho-alpha-D-ribosyl 1,2-cyclic phosphate => H+ + Ribose 1,5-bisphosphate
  RXN0-6710.c, rxn26447; EC 3.1.4.55

These steps belong to the MetaCyc pathway glyphosate degradation III.
Classes: glyphosate degradation; Phosphorus Compound Metabolism; Inorganic Nutrient Metabolism; Degradation/Utilization/Assimilation